Reaction: 3-Hexaprenyl-4,5-dihydroxybenzoate <-> CO2 + 2-Hexaprenylphenol (SABIO-RK)